PPP1R12C (protein phosphatase 1, regulatory (inhibitor) subunit 12C)
Signalling relations curated in SPIKE. Organism: Homo sapiens.

Upstream: ATM regulates (effect not stated) PPP1R12C by phosphorylation [Matsuoka 2007, PMID 17525332]
Interacts with: MYL2 (IP) [PMID 16189514]; PAFAH1B2 (IP) [PMID 16169070]; IL16 (IP) [PMID 16189514]; PPP1CB (IP) [PMID 16189514]; MPRIP (IP) [PMID 16243315]